Ethinyl Estradiol
Rutilus rutilus, Comparative Toxicogenomics Database, MeSH D004997

Ethinyl Estradiol results in increased expression of mRNA:
- CYP19A1A, ESR1, ESR2B (PMID 18653663)

Ethinyl Estradiol affects the expression of:
- ESR1, ESR2 (PMID 17539551)

Ethinyl Estradiol results in increased activity of protein:
- ESR1 (PMID 22000336)
